Klrk1: innate immunity interactions
Curated in InnateDB. Organism: Mus musculus.

- Klrk1 physically associate with Hcst (physical association). anti bait coimmunoprecipitation, T cell, PMID 12426565
- Klrk1, Hcst, Tyrobp forms a complex (complex assembly). anti bait coimmunoprecipitation, natural killer cell, PMID 12426565